Kinetic measurements of one enzymatic reaction
Ascaris suum: non-specific polyamine oxidase (EC 1.5.3.17).
  forward direction; rate law Michaelis-Menten; pH 8.5, 37 °C; Km(Benzylamine) 0.0016 M, Vmax 8.333e-08 mol s^-1 g^-1, concentration(Benzylamine) 7.5e-05 to 0.005 M
Bos taurus: primary-amine oxidase (EC 1.4.3.21).
  forward direction; rate law Inhibition; pH 7.2, 37 °C; Ki(Galactosamine) 0.0039 ± 0.0016 M, rate const. 0.0004833 ± 6.667e-05 s^-1, concentration(unknown compound) 0.012 to 0.024 mg/ml, concentration(Benzylamine) 0.005 M, concentration(Galactosamine) 0.001 to 0.01 M
Bos taurus: primary-amine oxidase (EC 1.4.3.21). Source: Purification of amine oxidase from beef plasma (PMID 13174575).
  forward direction; tissue plasma; rate law Michaelis-Menten; pH 7.2; Km(Benzylamine) 0.0016 M, concentration(Benzylamine) 0.0005 to 0.006 M
Homo sapiens: primary-amine oxidase (EC 1.4.3.21), AOC2 (O75106). Source: The unique substrate specificity of human AOC2, a semicarbazide-sensitive amine oxidase (PMID 19588076).
  forward direction; tissue lung; rate law Substrate inhibition; recombinant; 37 °C; Vmax 3.056e-09 ± 6.111e-10 mol s^-1 g^-1, Vmax/Km(Benzylamine) 1.667e-05 l g^-1 s^-1, Km(Benzylamine) 0.000167 ± 0.000132 M, Ki(Benzylamine) 0.089 ± 0.28 M, concentration(Benzylamine) 0 to 0.01 M
Homo sapiens: primary-amine oxidase (EC 1.4.3.21), AOC2 (O75106), AOC3 (Q16853), AOC3 (Q16853). Source: Adipogenesis-related increase of semicarbazide-sensitive amine oxidase and monoamine oxidase in human adipocytes (PMID 17400359).
  forward direction; tissue placenta; cofactor Topaquinone, Cu2+; pH 7.4, 37 °C; concentration(Benzylamine) 5e-05 to 0.002 M, Km(Benzylamine) 0.000436 ± 8.2e-05 M, Vmax 5e-09 ± 1e-09 mol s^-1 g^-1
  forward direction; tissue white adipose tissue; cofactor Topaquinone, Cu2+; pH 7.4, 37 °C; concentration(Benzylamine) 5e-05 to 0.002 M, Km(Benzylamine) 0.000251 ± 1.8e-05 M, Vmax 1.162e-07 ± 1.45e-08 mol s^-1 g^-1
Homo sapiens: monoamine oxidase (EC 1.4.3.4), MAOB (P27338). Source: Discovery of N-(1-(3-fluorobenzoyl)-1H-indol-5-yl)pyrazine-2-carboxamide: a novel, selective, and competitive indole-based lead inhibitor for human monoamine oxidase B (PMID 32752896).
  forward direction; inhibited by N-(1-(3-Fluorobenzoyl)-1H-indol-5-yl)pyrazine-2-carboxamide; rate law Competitive inhibition; recombinant; pH 7.4, 37 °C; Km(Benzylamine) 0.0001495 M, concentration(Benzylamine) 6.5e-05 to 0.004 M, concentration(N-(1-(3-Fluorobenzoyl)-1H-indol-5-yl)pyrazine-2-carboxamide) 0 to 1e-07 M, Ki(N-(1-(3-Fluorobenzoyl)-1H-indol-5-yl)pyrazine-2-carboxamide) 9.452e-08 M, concentration(unknown compound) 0.0125 mg/ml
  forward direction; inhibited by N-(1-(3-Fluorobenzoyl)-1H-indol-5-yl)pyrazine-2-carboxamide
  forward direction; inhibited by N-(1-(4-Fluorobenzyl)-1H-indol-5-yl)pyrazine-2-carboxamide
Lathyrus cicera: primary-amine oxidase (EC 1.4.3.21). Source: Inactivation of copper-containing amine oxidases by turnover products (PMID 14686927).
  forward direction; rate law Michaelis-Menten; pH 7.2, 25 °C; kcat 3.7 s^-1, kcat/Km(Benzylamine) 9000 M^-1 s^-1
Lens culinaris: primary-amine oxidase (EC 1.4.3.21). Source: Inhibition of lentil copper/TPQ amine oxidase by the mechanism-based inhibitor derived from tyramine (PMID 15134347).
  forward direction; tissue seedling; pH 7, 37 °C; kcat/Km(Benzylamine) 2200 M^-1 s^-1, Km(Benzylamine) 0.00045 ± 5e-05 M, kcat 1.02 ± 0.09 s^-1
Rattus norvegicus: monoamine oxidase (EC 1.4.3.4).
  forward direction; rate law Michaelis-Menten; pH 7.5, 37 °C; concentration(Benzylamine) 0.0001 to 0.001 M, Km(Benzylamine) 0.00022 M
  forward direction; rate law Competitive inhibition; pH 7.5, 37 °C; Ki(3'-Methyl-4-(dimethylamino)azobenzene) 3.5e-07 M, concentration(3'-Methyl-4-(dimethylamino)azobenzene) 5e-07 to 1e-06 M, Km(Benzylamine) 0.00022 M, concentration(Benzylamine) 0.0001 to 0.001 M
Rattus norvegicus: monoamine oxidase (EC 1.4.3.4), Maob (P19643). Source: Regions of the molecule responsible for substrate specificity of monoamine oxidase A and B: a chimeric enzyme analysis (PMID 8749315).
  forward direction; tissue liver; rate law Michaelis-Menten; recombinant; pH 7.4, 37 °C; concentration(unknown compound) 0.83 mg/ml, Vmax 2.333e-09 ± 3.333e-10 mol s^-1 g^-1, Km(Benzylamine) 0.00014 ± 1e-05 M
Rattus norvegicus: monoamine oxidase (EC 1.4.3.4), Maob (P19643), Maoa (P21396), Maob (P19643). Source: Regions of the molecule responsible for substrate specificity of monoamine oxidase A and B: a chimeric enzyme analysis (PMID 8749315).
  forward direction; tissue liver; Km(Benzylamine) 0.00055 ± 5e-05 M, concentration(Enzyme) 0.83 mg/ml, Vmax 5e-10 ± 1.667e-10 mol s^-1 g^-1
  forward direction; tissue liver; concentration(Enzyme) 0.83 mg/ml, Vmax 4.833e-09 ± 6.667e-10 mol s^-1 g^-1, Km(Benzylamine) 0.00024 ± 0.00013 M
Rattus norvegicus: monoamine oxidase (EC 1.4.3.4), Maoa (P21396). Source: Regions of the molecule responsible for substrate specificity of monoamine oxidase A and B: a chimeric enzyme analysis (PMID 8749315).
  forward direction; tissue liver; rate law Michaelis-Menten; recombinant; pH 7.4, 37 °C; Vmax 3.667e-08 ± 4.167e-09 mol s^-1 g^-1, Km(Benzylamine) 0.00011 ± 1e-05 M, concentration(unknown compound) 0.83 mg/ml
Rattus norvegicus: monoamine oxidase (EC 1.4.3.4), Maoa (P21396), Maob (P19643), Maob (P19643). Source: Regions of the molecule responsible for substrate specificity of monoamine oxidase A and B: a chimeric enzyme analysis (PMID 8749315).
  forward direction; tissue liver; Km(Benzylamine) 0.00061 ± 0.00019 M, concentration(Enzyme) 0.83 mg/ml, Vmax 8.167e-09 ± 2.667e-09 mol s^-1 g^-1
  forward direction; tissue liver; Km(Benzylamine) 0.00059 ± 9e-05 M, concentration(Enzyme) 0.83 mg/ml, Vmax 3.333e-08 ± 5.833e-09 mol s^-1 g^-1
Rattus norvegicus: monoamine oxidase (EC 1.4.3.4), Maoa (P21396), Maob (P19643), Maoa (P21396). Source: Regions of the molecule responsible for substrate specificity of monoamine oxidase A and B: a chimeric enzyme analysis (PMID 8749315).
  forward direction; tissue liver; Km(Benzylamine) 0.0001 ± 1e-05 M, concentration(Enzyme) 0.83 mg/ml, Vmax 7.5e-09 ± 1.833e-09 mol s^-1 g^-1
  forward direction; tissue liver; concentration(Enzyme) 0.83 mg/ml, Km(Benzylamine) 0.00044 ± 8e-05 M, Vmax 4.667e-08 ± 3.5e-09 mol s^-1 g^-1

Reaction: H2O + O2 + Benzylamine <-> NH3 + H2O2 + Benzaldehyde (SABIO-RK)